MNXR200293: reaction in the MetaNetX namespace

Reaction: UDP (MNXM1102128) + salicyl salicylate glucoside (MNXM1560018) + H(+) (MNXM1) = UDP-alpha-D-glucose (MNXM1364019) + salicyl salicylate (MNXM1560017)
Mass and charge balanced.
EC numbers: 2.4.1

The same reaction in each source database:
- MetaCyc RXN-23791: UDP-alpha-D-glucose + salicyl salicylate => salicyl salicylate glucoside + UDP + H+
